Compound: Serratanidine
KEGG compound C09899

Properties
* Formula: C16H25NO4
* Exact mass: 295.1784
* Mol weight: 295.37

Cross-references
* CAS: 19637-58-2
* PubChem: 12085
* ChEBI: 9120
* KNApSAcK: C00001957
* J-GLOBAL: J2.481.094A
